Organism: Aspergillus carbonarius (strain ITEM 5010)

Member: Probable cyclase otaY, gene ASPCADRAFT_209537, UniProt A0A1R3RGJ9, EC 5.-.-.-
  Function: Probable cyclase; part of the gene cluster that mediates the biosynthesis of ochratoxin A (OTA), a mycotoxin composed of a chlorinated type I polyketide dihydroisocoumarin moiety linked to L-phenylalanine, and demonstrated to have nephrotoxic, immunotoxic, genotoxic, neurotoxic, and teratogenic properties (PubMed:33391201). OtaY is probably involved in the polyketide cyclization (Probable) (PubMed:33391201). The pathway begins with the highly reducing polyketide synthase otaA that catalyzes the formation of the isocoumarin group during the initial stages of biosynthesis, starting from one acetate and 4 malonate units, to originate the characteristic pentaketide skeleton 7-methylmellein (7-MM) of the OTA molecule. The newly identified cyclase otaY might be involved in the polyketide cyclization reaction during the initial steps of the OTA biosynthesis. 7-MM is then oxidized into 7-carboxymellein (also called ochratoxin beta) by the cytochrome P450 monooxygenase otaC. The NRPS encoded by the otaB gene is involved in the linking of phenylalanine to the dihydroisocoumarin ring. The reaction catalyzed by NRPS results in the production of ochratoxin B (OTB), which is the non-chlorinated analog of OTA and which subsequently serves as the substrate of the halogenase otaD for chlorination activity to form the final molecular structure of OTA, containing a chlorine atom in the C-5 position of the molecule (Probable) (PubMed:33391201).
  Evidence for the pathway: curator inference (PMID:33391201)
Member: Highly reducing polyketide synthase otaA, gene otaA, UniProt A0A1R3RGK0, EC 2.3.1.-
  4 malonyl-CoA + acetyl-CoA + 5 NADPH + 9 H(+) => 7-methylmellein + 3 CO2 + 5 NADP(+) + 5 CoA + 4 H2O [RHEA:72767] PMID:24699234
  Cofactors: pantetheine 4'-phosphate
  Function: Highly reducing polyketide synthase; part of the gene cluster that mediates the biosynthesis of ochratoxin A (OTA), a mycotoxin composed of a chlorinated type I polyketide dihydroisocoumarin moiety linked to L-phenylalanine, and demonstrated to have nephrotoxic, immunotoxic, genotoxic, neurotoxic, and teratogenic properties (PubMed:24699234, PubMed:30054361). OtaA catalyzes the condensation of one acetate and 4 malonate units to form the isocoumarin group (PubMed:24699234). The pathway begins with the highly reducing polyketide synthase otaA that catalyzes the formation of the isocoumarin group during the initial stages of biosynthesis, starting from one acetate and 4 malonate units, to originate the characteristic pentaketide skeleton 7-methylmellein (7-MM) of the OTA molecule. The newly identified cyclase otaY might be involved in the polyketide cyclization reaction during the initial steps of the OTA biosynthesis. 7-MM is then oxidized into 7-carboxymellein (also called ochratoxin beta) by the cytochrome P450 monooxygenase otaC. The NRPS encoded by the otaB gene is involved in the linking of phenylalanine to the dihydroisocoumarin ring. The reaction catalyzed by NRPS results in the production of ochratoxin B (OTB), which is the non-chlorinated analog of OTA and which subsequently serves as the substrate of the halogenase otaD for chlorination activity to form the final molecular structure of OTA, containing a chlorine atom in the C-5 position of the molecule (Probable) (PubMed:33391201).
  Evidence for the pathway: experimental (PMID:24699234, PMID:30054361)
Member: Nonribosomal peptide synthetase otaB, gene otaB, UniProt A0A1R3RGK1, EC 6.3.2.-
  7-carboxymellein + L-phenylalanine + ATP => ochratoxin B + ADP + phosphate + H(+) [RHEA:72775] PMID:22983973
  Evidence for the pathway: experimental (PMID:22983973, PMID:30054361)
Member: Cytochrome P450 monooxygenase otaC, gene otaC, UniProt A0A1R3RGJ7, EC 1.14.14.-
  7-methylmellein + 3 reduced [NADPH--hemoprotein reductase] + 3 O2 => 7-carboxymellein + 3 oxidized [NADPH--hemoprotein reductase] + 4 H2O + 4 H(+) [RHEA:72771] PMID:30054361
  Cofactors: heme
  Location: Membrane; Single-pass membrane protein
  Evidence for the pathway: experimental (PMID:30054361)
Member: Flavin-dependent halogenase otaD, gene otaD, UniProt A0A1R3RGJ2, EC 1.14.14.-
  ochratoxin B + FADH2 + chloride + O2 => ochratoxin A + FAD + 2 H2O [RHEA:72779] PMID:30054361
  Function: Flavin-dependent halogenase; part of the gene cluster that mediates the biosynthesis of ochratoxin A (OTA), a mycotoxin composed of a chlorinated type I polyketide dihydroisocoumarin moiety linked to L-phenylalanine, and demonstrated to have nephrotoxic, immunotoxic, genotoxic, neurotoxic, and teratogenic properties (PubMed:27422838, PubMed:30054361). OtaD chlorinates ochratoxin B (OTB) at the C-5 position to form OTA (PubMed:27422838, PubMed:30054361). The pathway begins with the highly reducing polyketide synthase otaA that catalyzes the formation of the isocoumarin group during the initial stages of biosynthesis, starting from one acetate and 4 malonate units, to originate the characteristic pentaketide skeleton 7-methylmellein (7-MM) of the OTA molecule. The newly identified cyclase otaY might be involved in the polyketide cyclization reaction during the initial steps of the OTA biosynthesis. 7-MM is then oxidized into 7-carboxymellein (also called ochratoxin beta) by the cytochrome P450 monooxygenase otaC. The NRPS encoded by the otaB gene is involved in the linking of phenylalanine to the dihydroisocoumarin ring. The reaction catalyzed by NRPS results in the production of ochratoxin B (OTB), which is the non-chlorinated analog of OTA and which subsequently serves as the substrate of the halogenase otaD for chlorination activity to form the final molecular structure of OTA, containing a chlorine atom in the C-5 position of the molecule (Probable) (PubMed:33391201).
  Evidence for the pathway: experimental (PMID:27422838, PMID:30054361)

Pathway: Mycotoxin biosynthesis in Aspergillus carbonarius (strain ITEM 5010).
